Solute carrier family 2, facilitated glucose transporter member 2 (General alpha-glucoside permease, MAL11, UniProt P53048)

Organism: Saccharomyces cerevisiae S288C

Function
High-affinity uptake of alpha-glucosides such as maltose, turanose, isomaltose, alpha-methylglucoside, maltotriose, palatinose, trehalose, melezitose and glucose. Acts with the concomitant transport of protons into the cell (symport system).

Transport
D-Glucose: Liver, Hepatocyte, Cytosol => Blood Vessel; transporter in Liver, Hepatocyte, Cell Membrane